A drug

## Properties
- Formula: C4H5NO2
- Exact mass: 99.0320
- Mol weight: 99.09

## Efficacy
- Anti-urolithic (kedney stone)

The drug described above: Succinimide
KEGG drug D08532
Also called: Succinimide pharbiol (TN)

## Classification
- Anatomical Therapeutic Chemical (ATC) classification > G GENITO URINARY SYSTEM AND SEX HORMONES > G04 UROLOGICALS > G04B UROLOGICALS > G04BX Other urologicals > G04BX10 Succinimide

## Comment
- Same as: C07273
- ATC code: G04BX10

## Cross-references
- CAS: 123-56-8
- PubChem: 96025217
- LigandBox: D08532
- NIKKAJI: J25.395B
